USP22 (Homo sapiens): relations recorded in Comparative Toxicogenomics Database

USP22 is affected by acrolein [PMID 32699268, 32845096]; alpha phellandrene [PMID 25075043]; alpha-pinene [PMID 32699268]; benzo[a]pyrene [PMID 27901495]; dicrotophos [PMID 28302478]; methotrexate [PMID 24449571]; ozone [PMID 32699268, 32845096]; pinosylvin [PMID 23333577]; trichostatin A [PMID 28542535]; valproic acid [PMID 22083351, 25979313, 29154799]; volatile organic compound [PMID 32699268].